7,8-dihydroneopterin triphosphate biosynthesis in Streptomyces avermitilis (strain ATCC 31267 / DSM 46492 / JCM 5070 / NBRC 14893 / NCIMB 12804 / NRRL 8165 / MA-4680)

Class: Cofactor biosynthesis

Sub-pathway: 7,8-dihydroneopterin triphosphate from GTP
Step 1 of 1: GTP cyclohydrolase 1, gene folE (SAV_4667), UniProt Q82EE8, EC 3.5.4.16
  GTP + H2O = 7,8-dihydroneopterin 3'-triphosphate + formate + H(+) [RHEA:17473]
  Evidence for the pathway: by sequence model
